Relations of Homo sapiens PPIAP31 in Comparative Toxicogenomics Database, through Pathway Commons

PPIAP31 is affected by chloropicrin [PMID 26352163]; methylparaben [PMID 31745603]; sodium arsenite [PMID 34032870].